Pathway: S-adenosyl-L-methionine biosynthesis
Organism: Aliivibrio salmonicida (strain LFI1238) (Vibrio salmonicida (strain LFI1238))

Class: Amino-acid biosynthesis

Sub-pathway: S-adenosyl-L-methionine from L-methionine
Step 1 of 1: S-adenosylmethionine synthase, gene metK (VSAL_I0552), UniProt B6EMV8, EC 2.5.1.6
  L-methionine + ATP + H2O = S-adenosyl-L-methionine + phosphate + diphosphate [RHEA:21080]
  Cofactors: Mg(2+), K(+)
  Location: Cytoplasm
  Evidence for the pathway: by sequence model
